ZNF175: pathway-derived functional interactions
Reactome functional interaction network. Organism: Homo sapiens.

- ZNF175 is acted on by [expression control] BHLHE40, CEBPB, CTCF, EP300, FOSL2, FOXA1, FOXA2, HDAC2, HEY1, HNF4A, HNF4G, JUND, MAFF, MAFK, RXRA, SP1, SRF, TAF1, TCF7L2, USF1, USF2, YY1.